Variant: ITPR3 gain of function mutation
KEGG variant 3710v2, Homo sapiens
Type: Gain of function
Gene: ITPR3  inositol 1,4,5-trisphosphate-gated calcium channel ITPR3

[Variations]
mutations; OmimVar: 147267

[Networks]
Calcium signaling (nt06528)
TCR/BCR signaling (nt06537)

[Diseases]
Combined immunodeficiency (H00093)

[References]
Blanco E et al. Dominant negative variants in ITPR3 impair T cell Ca2+ dynamics causing combined immunodeficiency. J Exp Med 222:277095 (2025) doi:10.1084/jem.20220979
